isovaleronitrile (cpd46593) in ModelSEED biochemistry

formula C5H9N, charge 0, mass 83.133; SMILES CC(C)CC#N; InChIKey QHDRKFYEGYYIIK-UHFFFAOYSA-N

Synonyms: 3-methylbutanenitrile

MetaCyc CPD-22475

Formed in:
- (Z)-3-methylbutanal oxime => H2O + isovaleronitrile (rxn58935)
Consumed in:
- O2 + Reduced flavin + isovaleronitrile <=> H2O + H+ + Flavin + 3-hydroxy-3-methylbutanenitrile (rxn57424)
- O2 + Reduced flavin + isovaleronitrile <=> H2O + H+ + Flavin + (S)-4-hydroxy-3-methylbutanenitrile (rxn57990)
- O2 + Reduced flavin + isovaleronitrile <=> H2O + H+ + Flavin + (R)-2-hydroxy-3-methybutanenitrile (rxn58043)